Organism: Mus musculus

Receptors in cell-cell communication lists:
1. Acvr2a (Activin receptor type-2A): listed by OmniPath ligrecextra; inhibition
2. Acvr2b (Activin receptor type-2B): listed by OmniPath ligrecextra; inhibition

Ligand: Bambi
Protein name: BMP and activin membrane-bound inhibitor homolog